MNXR158918: HPC 2 3 dioxygenase

Reaction: 5 Carboxymethyl 2 hydroxymuconic semialdehyde = 3,4-dihydroxyphenylacetate + O2
Not balanced or not checked.
Compounds:
- 5 Carboxymethyl 2 hydroxymuconic semialdehyde (MNXM1092699; biggM:chms)
- 3,4-dihydroxyphenylacetate (MNXM645; chebi:17612), C8H7O4, charge -1, SMILES O=C([O-])CC1=CC=C(O)C(O)=C1
- O2 (MNXM735438; chebi:15379), O2, charge 0, SMILES O=O

The same reaction in each source database:
- BiGG HPCDO (HPC 2 3 dioxygenase): 5 Carboxymethyl 2 hydroxymuconic semialdehyde C8H8O6 = O2 O2 + 3-4-Dihydroxyphenylacetate
